Pathway: isopentenyl diphosphate biosynthesis via DXP pathway
Organism: Haemophilus ducreyi (strain 35000HP / ATCC 700724)

Class: Isoprenoid biosynthesis

Sub-pathway: isopentenyl diphosphate from 1-deoxy-D-xylulose 5-phosphate
Step 1 of 6: 1-deoxy-D-xylulose 5-phosphate reductoisomerase, gene dxr (HD_1186), UniProt Q7VM27, EC 1.1.1.267
  1-deoxy-D-xylulose 5-phosphate + NADPH + H(+) => 2-C-methyl-D-erythritol 4-phosphate + NADP(+) [RHEA:13717]
  Cofactors: Mg(2+), Mn(2+)
  Function: Catalyzes the NADPH-dependent rearrangement and reduction of 1-deoxy-D-xylulose-5-phosphate (DXP) to 2-C-methyl-D-erythritol 4-phosphate (MEP).
  Evidence for the pathway: by sequence model
Step 2 of 6: 2-C-methyl-D-erythritol 4-phosphate cytidylyltransferase, gene ispD (HD_1329), UniProt Q7VLT5, EC 2.7.7.60
  2-C-methyl-D-erythritol 4-phosphate + CTP + H(+) = 4-CDP-2-C-methyl-D-erythritol + diphosphate [RHEA:13429]
  Function: Catalyzes the formation of 4-diphosphocytidyl-2-C-methyl-D-erythritol from CTP and 2-C-methyl-D-erythritol 4-phosphate (MEP).
  Evidence for the pathway: by sequence model
Step 3 of 6: 4-diphosphocytidyl-2-C-methyl-D-erythritol kinase, gene ispE (HD_1628), UniProt Q7VL54, EC 2.7.1.148
  4-CDP-2-C-methyl-D-erythritol + ATP = 4-CDP-2-C-methyl-D-erythritol 2-phosphate + ADP + H(+) [RHEA:18437]
  Function: Catalyzes the phosphorylation of the position 2 hydroxy group of 4-diphosphocytidyl-2C-methyl-D-erythritol.
  Evidence for the pathway: by sequence model
Step 4 of 6: 2-C-methyl-D-erythritol 2,4-cyclodiphosphate synthase, gene ispF (HD_1328), UniProt Q47956, EC 4.6.1.12
  4-CDP-2-C-methyl-D-erythritol 2-phosphate = 2-C-methyl-D-erythritol 2,4-cyclic diphosphate + CMP [RHEA:23864]
  Cofactors: a divalent metal cation
  Function: Involved in the biosynthesis of isopentenyl diphosphate (IPP) and dimethylallyl diphosphate (DMAPP), two major building blocks of isoprenoid compounds. Catalyzes the conversion of 4-diphosphocytidyl-2-C-methyl-D-erythritol 2-phosphate (CDP-ME2P) to 2-C-methyl-D-erythritol 2,4-cyclodiphosphate (ME-CPP) with a corresponding release of cytidine 5-monophosphate (CMP).
  Evidence for the pathway: by sequence model
Step 5 of 6: 4-hydroxy-3-methylbut-2-en-1-yl diphosphate synthase (flavodoxin), gene ispG (HD_1037), UniProt Q7VME2, EC 1.17.7.3
  (2E)-4-hydroxy-3-methylbut-2-enyl diphosphate + oxidized [flavodoxin] + H2O + 2 H(+) = 2-C-methyl-D-erythritol 2,4-cyclic diphosphate + reduced [flavodoxin] [RHEA:43604]
  Cofactors: [4Fe-4S] cluster
  Evidence for the pathway: by sequence model
Step 6 of 6: 4-hydroxy-3-methylbut-2-enyl diphosphate reductase, gene ispH (HD_0064), UniProt Q7VPK4, EC 1.17.7.4
  isopentenyl diphosphate + 2 oxidized [2Fe-2S]-[ferredoxin] + H2O = (2E)-4-hydroxy-3-methylbut-2-enyl diphosphate + 2 reduced [2Fe-2S]-[ferredoxin] + 2 H(+) [RHEA:24488]
  dimethylallyl diphosphate + 2 oxidized [2Fe-2S]-[ferredoxin] + H2O = (2E)-4-hydroxy-3-methylbut-2-enyl diphosphate + 2 reduced [2Fe-2S]-[ferredoxin] + 2 H(+) [RHEA:24825]
  Cofactors: [4Fe-4S] cluster
  Function: Catalyzes the conversion of 1-hydroxy-2-methyl-2-(E)-butenyl 4-diphosphate (HMBPP) into a mixture of isopentenyl diphosphate (IPP) and dimethylallyl diphosphate (DMAPP). Acts in the terminal step of the DOXP/MEP pathway for isoprenoid precursor biosynthesis.
  Evidence for the pathway: by sequence model
